Pathway: L-proline biosynthesis
Organism: Plasmodium falciparum (isolate 3D7)

Class: Amino-acid biosynthesis

Sub-pathway: L-glutamate 5-semialdehyde from L-ornithine
Step 1 of 1: Ornithine aminotransferase, gene OAT, UniProt Q6LFH8, EC 2.6.1.13
  a 2-oxocarboxylate + L-ornithine = L-glutamate 5-semialdehyde + an L-alpha-amino acid [RHEA:13877] PMID:11704268
  L-ornithine + 2-oxoglutarate => L-glutamate 5-semialdehyde + L-glutamate [RHEA:25160] PMID:11704268, PMID:20673832
  Cofactors: pyridoxal 5'-phosphate
  Regulation: Unlike for mammalian OATs, activity is increased by TRX1-mediated reduction of the disulfide bond between Cys-154 and Cys-163 (PubMed:20673832). Binding to TRX1 may also induce conformational changes that facilitate substrate binding (PubMed:20673832).
  Location: Cytoplasm
  Evidence for the pathway: experimental (PMID:11704268)
